Target: GFI1
Organism: Homo sapiens
Identifier: Q99684
Protein name: Zinc finger protein Gfi-1

Regulation collected from pathway and interaction resources:
1. ARIH2 (E3 ubiquitin-protein ligase ARIH2) inhibits GFI1 [Lit-BM-17, Wang; PMID 17646546]
2. CUL1+FBXW7+SKP1 complex inhibits GFI1 [SIGNOR; PMID 31289136]
3. ETS1 (Protein C-ets-1) inhibits GFI1 [SIGNOR, Wang; PMID 17213822]
4. GSK3B (Glycogen synthase kinase-3 beta) inhibits GFI1 [PhosphoSite, SIGNOR; PMID 31289136]
5. POU4F3 (POU domain, class 4, transcription factor 3) activates GFI1 [SPIKE; PMID 15254021]
6. PROX1 (Prospero homeobox protein 1) inhibits GFI1 [SPIKE; PMID 18652815]
7. ZBTB16 (Zinc finger and BTB domain-containing protein 16) inhibits GFI1 [SPIKE; PMID 19723763]
8. GATA2 (Endothelial transcription factor GATA-2) induces transcription of GFI1 [ExTRI, NTNU.Curated, PAZAR, DoRothEA confidence D; PMID 20516218, 24014243]
9. RUNX1 (Runt-related transcription factor 1) induces transcription of GFI1 [ExTRI, NTNU.Curated; PMID 20516218, 24014243]
10. SPI1 (Transcription factor PU.1) induces transcription of GFI1 [ENCODE-distal, ExTRI, NTNU.Curated; PMID 20516218, 21297973]
11. TAL1 (T-cell acute lymphocytic leukemia protein 1) induces transcription of GFI1 [NTNU.Curated, PAZAR, DoRothEA confidence D; PMID 20516218, 21795385]
12. CEBPA (CCAAT/enhancer-binding protein alpha) induces transcription of GFI1 [GEREDB, PAZAR, SIGNOR, DoRothEA confidence D; PMID 20924107]
13. EBF1 (Transcription factor COE1) induces transcription of GFI1 [ENCODE-distal, NTNU.Curated; PMID 24068669]
14. EGR2 (E3 SUMO-protein ligase EGR2) represses transcription of GFI1 [SIGNOR; PMID 16923394]
15. ERG (Transcriptional regulator ERG) induces transcription of GFI1 [ExTRI, NTNU.Curated; PMID 20516218]
16. FOXP3 (Forkhead box protein P3) regulates transcription of GFI1 [HTRIdb; PMID 20554955]
17. MEIS1 (Homeobox protein Meis1) induces transcription of GFI1 [ExTRI, NTNU.Curated; PMID 20516218]
18. NAB2 (NGFI-A-binding protein 2) represses transcription of GFI1 [SIGNOR; PMID 16923394]
19. RUNX2 (Runt-related transcription factor 2) represses transcription of GFI1 [GEREDB, NTNU.Curated; PMID 19179305]
20. TRIM28 (Transcription intermediary factor 1-beta) regulates transcription of GFI1 [PAZAR; PMID 17542650]
21. ZBTB16 (Zinc finger and BTB domain-containing protein 16) induces transcription of GFI1 [TRRUST, DoRothEA confidence D; PMID 19723763]
22. Phosphorylation at Ser94 by GSK3B [PhosphoSite, SIGNOR; PMID 31289136]
23. Phosphorylation at Ser98 by GSK3B [PhosphoSite, SIGNOR; PMID 31289136]
24. Binding partners, no direction known: HDAC1 [InnateDB, SPIKE; PMID 16287849, 12874834]; HDAC2 [SPIKE; PMID 12874834]; HDAC3 [SPIKE; PMID 12874834]; PIAS3 [HPRD, Lit-BM-17, SPIKE; PMID 11060035, 16713569]; PIAS4 [HINT, InnateDB; PMID 17636019, 19506020]; PICK1 [HPRD, SPIKE; PMID 16713569]; PRDM5 [HINT, InnateDB; PMID 17636019, 19506020]; RUNX1T1 [HPRD, SPIKE; PMID 12874834, 16713569]; UBE2I [HINT, InnateDB; PMID 17636019, 19506020]

Intercellular roles and location: intracellular